Drug: Idrevloride (USAN)
KEGG drug D12346

## Properties
Formula: C30H49ClN8O7
Exact mass: 668.3413
Mol weight: 669.21

## Efficacy
Epithelial sodium channel inhibitor

## Pathways of the targets
Aldosterone-regulated sodium reabsorption (hsa04960)

## Classification
Target-based classification of drugs > Ion channels > Ligand-gated ion channels > Epithelial sodium channel (SCNN) > SCNN1

## Comment
Treatment of respiratory diseases

## Cross-references
CAS: 1416973-63-1
PubChem: 497620759
